LMO3
Organism: Homo sapiens
Identifier: Q8TAP4
Protein name: LIM domain only protein 3

Regulation collected from pathway and interaction resources:
CREB1 (Cyclic AMP-responsive element-binding protein 1) activates LMO3 [SPIKE; PMID 20864035]
AR (Androgen receptor) regulates transcription of LMO3 [HTRIdb; PMID 20610535]
ARX (Homeobox protein ARX) induces transcription of LMO3 [ExTRI, NTNU.Curated; PMID 22355284]
E2F4 (Transcription factor E2F4) regulates transcription of LMO3 [HTRIdb; PMID 17531812]
NKX2-1 (Homeobox protein Nkx-2.1) induces transcription of LMO3 [ExTRI, TRRUST, DoRothEA confidence D; PMID 23322301]
NR3C1 (Glucocorticoid receptor) induces transcription of LMO3 [GOA; PMID 23823477]
Binding partners, no direction known: AIMP2 [HPRD, SPIKE; PMID 16189514]; BANP [HuRI, IntAct; PMID 32296183, 32814053]; BEND7 [HuRI, IntAct; PMID 27107012, 32296183]; CARF [HPRD, SPIKE; PMID 16189514, 16713569]; CCDC85B [HPRD, SPIKE; PMID 16189514]; FBLIM1 [HuRI, IntAct; PMID 25416956, 31515488]; GABPB1 [HPRD, SPIKE; PMID 16189514, 16713569]; GPATCH2L [HuRI, IntAct; PMID 32296183, 32814053]; HNRNPC [HPRD, SPIKE; PMID 16189514, 16713569]; HNRNPM [HPRD, SPIKE; PMID 16189514, 16713569]; KRBOX4 [HuRI, IntAct; PMID 32296183, 32814053]; LDB1 [HINT, HPRD, HuRI, IntAct, SPIKE; PMID 33961781, 16189514, 20211142, 16713569]; LDB2 [DIP, HINT, HuRI; PMID 18330356]; MBIP [HPRD, SPIKE; PMID 16189514, 16713569]; MDFI [HPRD, SPIKE; PMID 16189514, 16713569]; PELO [HuRI, IntAct; PMID 32296183, 32814053]; PHC2 [HPRD, SPIKE; PMID 16189514, 16713569]; PNMA1 [HuRI, IntAct; PMID 27107012, 32296183]; RALYL [HPRD, SPIKE; PMID 16189514]; RFX6 [HPRD, SPIKE; PMID 16189514, 16713569]; RORA [HPRD, SPIKE; PMID 16713569]; WWOX [HuRI, IntAct; PMID 32296183, 32814053]; ZBTB43 [HINT, HPRD, HuRI, SPIKE; PMID 33961781, 16189514, 16713569]; ZSCAN9 [HuRI, IntAct; PMID 32296183, 32814053]

Intercellular roles and location: intracellular